A KEGG ortholog group

Functional classification:
* KEGG Orthology (KO) > Brite Hierarchies > Protein families: signaling and cellular processes > Domain-containing proteins not elsewhere classified
* Domain-containing proteins not elsewhere classified > Fibronectin (FN) domain-containing proteins > Fibronectin type III domain-containing proteins

Name of this ortholog: target of Nesh-SH3
KEGG ortholog K24477
Symbol: ABI3BP

Genes in model organisms:
* Homo sapiens (human): ABI3BP
* Mus musculus (house mouse): Abi3bp
* Rattus norvegicus (rat): Abi3bp
* Danio rerio (zebrafish): abi3bpb, abi3bpa

References:
* Matsuda S et al. Cloning and sequencing of a novel human gene that encodes a putative target protein of Nesh-SH3. J Hum Genet 46:483-6 (2001) PMID:11501947
